Pathway figure: Signaling pathways play an essential role in organizing the Golgi apparatus and maintaining neuronal polarity during neurogenesis
Paper: The Golgi Apparatus: A Voyage through Time, Structure, Function and Implication in Neurodegenerative Disorders. Aurel George Mohan, et al. Cells. 2023 Aug;12(15). PMC10417163, F2
Candidate Homo sapiens genes, from OCR of the figure and alias matching: PITPNB, PITPNA, STK25, DAB1, GOLPH3, MYO18A, ARF1, RHOA

Caption: Signaling pathways play an essential role in organizing the Golgi apparatus and maintaining neuronal polarity during neurogenesis. First, lipid transfer proteins (PITPNA/PITPNB) augment GOLPH3 recruitment to the Golgi apparatus via PI4P signaling; which promotes its positioning towards MYO18A’s target compartment. Secondly, STK25 and Mst4, two downstream effectors of LKB1, possess the capacity to co-immunoprecipitate with STRAD and bind to Golgi matrix protein GM130, acting as key organizers within its organelles. Reelin and Dab1 also regulate the expansion of Golgi bodies into pyramidal neurons’ apical processes. Finally, the BIG2-ARF1-RhoA-mDia1 signaling pathway plays an integral role in controlling dendritic Golgi deployment and growth in newly created hippocampal neurons in adults
